Relations of Homo sapiens LINC03086 in Comparative Toxicogenomics Database, through Pathway Commons

LINC03086 is affected by malathion [PMID 37047231].